NEP/NS2 Interacts with the Cellular Export Machinery

Organism: Homo sapiens
Source: Reactome R-HSA-168333; GO: intracellular transport of virus (GO:0075733)

The viral RNP complex is exported from the nucleus via the host cell CRM1 export pathway (Fukuda, 1997; Neumann, 2000; reviewed in Buolo, 2006). The vRNP complex does not interact directly with CRM1 to form an export complex. Rather, an additional viral protein, nuclear export protein (NEP/NS2), acts as an adaptor, binding the viral matrix M1 protein and CRM1, thus linking the viral RNP with CRM1 (Martin, 1991; O'Neill, 1998; Neumann, 2000; Akarsu, 2003). The CRM1/exportin-1 complex recruits additional host cell proteins, and traverses the nuclear pore into the cytosol.
Evidence (PubMed): 11118210, 12970177, 9427762, 1913813, 17081640

Part of: Export of Viral Ribonucleoproteins from Nucleus

Steps in order:

1. Binding of vRNP:M1:NEP complex to CRM1 export receptor
Reaction: XPO1 + vRNP:M1:NEP → vRNP Export Complex
Location: nucleoplasm
Virus NEP/NS2 interacts with human CRM1 (hCRM1), possibly dependent on a nuclear export signal (NES) motif in the NEP/NS2 N-terminal region (O'Neill, 1998; Neumann, 2000). The CRM1/exportin-1 pathway is a cellular mechanism for nuclear export, with CRM1 interacting with the Ran small GTPase and a cargo molecule's leucine-rich NES (Fukuda, 1997; Petosa, 2004). Leptomycin B, which specifically inhibits hCRM1, blocks export of viral RNP (Elton, 2001; Ma, 2001; Watanabe, 2001). Thus, NEP/NS2 interaction with cellular nuclear export machinery is essential for nuclear export of vRNP complexes and influenza virus release. A role for NP protein interaction with export machinery has also been proposed (Elton, 2001).
Where:
  vRNP:M1:NEP = complex of vRNP:M1 for Export, 8 NEP/NS2
  vRNP:M1 for Export = complex of 8 M1, vRNP destined for Export
  vRNP destined for Export = complex of 8 PA, 8 PB2, vRNA (Genomic):NP Complex, 8 PB1
  vRNA (Genomic):NP Complex = complex of vRNA (genomic), 24 NP
  vRNA (genomic) = any of Genomic RNA Segment 1 (Unknown), Genomic RNA Segment 2 (Unknown), Genomic RNA Segment 3 (Unknown), Genomic RNA Segment 4 (Unknown), Genomic RNA Segment 5 (Unknown), Genomic RNA Segment 6 (Unknown), Genomic RNA Segment 7 (Unknown), Genomic RNA Segment 8 (NS)
  vRNP Export Complex = complex of XPO1, vRNP:M1:NEP
Evidence (PubMed): 11451485, 11118210, 11289803, 11119609
Next: step 2

2. vRNP Export through the nuclear pore
Reaction: Ran-GTP [nucleoplasm] + vRNP Export Complex [nucleoplasm] → vRNP:M1:NEP:NP [cytosol] + Crm1:Ran GTPase:GDP [cytosol] + Pi [cytosol]
Activated by: Nuclear Pore Complex (NPC) [nuclear envelope]
Viral RNP, bound by M1 and NEP/NS2 interacting with CRM1, are shuttled through the nuclear pore into the cytoplasm (Martin, 1991; O'Neill, 1998; Buolo, 2006). This mechanism may resemble export of HIV-1 ribonucleoprotein, where the HIV-1 Rev export protein interacts with CRM1 (Askjaer, 1998). A number of cofactors are implicated in CRM1-mediated export, including the small GTPase Ran, Ran-binding proteins 1 and 3, and a guanine nucleotide exchange factor (Nilsson, 2001; Nemergut, 2002; Petosa, 2004). Ternary CRM1-cofactor-cargo complexes likely interact transiently with nuclear pore proteins (nucleoporins) as they traverse the pore (reviewed in Suntharalingam, 2003). RanGTP is hydrolyzed to RanGDP in the cytoplasm, an activity that can be stimulated by NEP/NS2 (Akarsu, 2003). Influenza infection activates Raf/MEK/ERK signaling, which is necessary for NEP/NS2-mediated export of viral RNP (Pleschka, 2001; Marjuki, 2006). Influenza vRNP complexes released into the cytoplasm do not re-enter the nucleus, as they are thought to remain bound by M1, preventing re-import (Martin, 1991). It has been suggested that M1 binding of zinc cations could distinguish M1 bound to the vRNP from polymerized, matrix M1 present in nascent virions (Elster, 1994).
Where:
  Ran-GTP = complex of RAN, GTP
  vRNP:M1:NEP:NP = complex of 8 PB2, vRNA (genomic), 24 NP, 8 M1, 8 PB1, 8 NEP/NS2, 8 PA
  Crm1:Ran GTPase:GDP = complex of XPO1, RAN, GDP
  Nuclear Pore Complex (NPC) = complex of 16 NUP210, 32 Nup107-160 complex, 32 Nup62 Complex, 32 Nup93 complex, 16 Tpr, 16 POM121, 32 Nup50, 8 Nup153, 8 AAAS(1-546), 8 Nup214, 48 RAE1, 8 NUP98, 16 Nup188, 8 RANBP2, 16 NUPL2 (NUP42), 32 NDC1, 32 Nup88, 16 SEH1L-2
  Nup107-160 complex = complex of Nup107, SEC13, NUP98-5, Nup37, Nup133, SEH1L-1, Nup85, Nup160, Nup43
  Nup62 Complex = complex of Nup62, Nup54, NUP58
  NUP58 = any of NUP58-1, NUP58-2
  Nup93 complex = complex of Nup93, NUP35, Nup205, Nup155
  POM121 = any of POM121, POM121C
  NUP98 = any of NUP98-4, NUP98-3
Evidence (PubMed): 11932251, 8113738, 15574331, 11451485, 11289803, 16608852, 11231581, 9837918, 11124902, 17081640

Participating genes (32): AAAS, NDC1, NUP107, NUP133, NUP153, NUP155, NUP160, NUP188, NUP205, NUP210, NUP214, NUP35, NUP37, NUP42, NUP43, NUP50, NUP54, NUP58, NUP62, NUP85, NUP88, NUP93, NUP98, POM121, POM121C, RAE1, RAN, RANBP2, SEC13, SEH1L, TPR, XPO1
Influenza A virus (A/Puerto Rico/8/1934(H1N1)) genes: M, NP, NS, PA, PB1, PB2
Influenza A virus genes: NS, Unknown